# hsa-miR-6798-3p

Organism: Homo sapiens
Source: miRTarBase
Content: experimentally tested microRNA to target interactions; genes are those of the organism named

Weak evidence from HITS-CLIP, PMID 19536157 (4):
EID1 GOLGA7B HLA-DQA1 OSTM1

Weak evidence from HITS-CLIP, PMID 23313552 (2):
TM4SF1 GOLGA1

Weak evidence from HITS-CLIP, PMID 23824327 (3):
- MYOCD (myocardin)
- TMEM245 (transmembrane protein 245)
- UBE4B (ubiquitination factor E4B)

Weak evidence from HITS-CLIP, PMID 28735896 (1):
P2RY11

Weak evidence from PAR-CLIP, PMID 20371350 (2):
CHST15, ZNF449

Weak evidence from PAR-CLIP, PMID 21572407 (1):
HSP90AA1

Weak evidence from PAR-CLIP, PMID 22012620 (4):
- ARL9 (ARF like GTPase 9)
- CD226 (CD226 molecule)
- ISLR2 (immunoglobulin superfamily containing leucine rich repeat 2)
- ZSCAN16 (zinc finger and SCAN domain containing 16)

Weak evidence from PAR-CLIP, PMID 22291592 (1):
- MAF (MAF bZIP transcription factor)

Weak evidence from PAR-CLIP, PMID 23446348 (4):
IGF2BP1, EDEM3, E2F7, DNAAF2

Weak evidence from PAR-CLIP, PMID 23592263 (5):
- PNPLA6 (patatin like domain 6, lysophospholipase)
- CASP16P (caspase 16, pseudogene)
- SMIM12 (small integral membrane protein 12)
- GCDH (glutaryl-CoA dehydrogenase)
- ARL5C (ARF like GTPase 5C)

Weak evidence from PAR-CLIP, PMID 26701625 (1):
SZRD1
